# Fetal thymus
Organism: Homo sapiens
Source: UniProt tissue, tissue

Members (18):
- BUB1, CLIC2, FBN3, GALNT14, GFI1B, GIPC3, IGF2BP1, IGF2BP3, KMT2C, KMT2E, MBP, NDST3, NMI, PSRC1, RSPO3, SIRT4, STK33, UMODL1